Bone Morphogenic Protein 2 (BMP-2) activation of signaling pathways
Bone Morphogenetic Protein-2 in Development and Bone Homeostasis. Daniel Halloran, et al. J Dev Biol. 2020 Sep;8(3):19. PMC7557435, F3

Bone Morphogenic Protein 2 (BMP-2) activation of signaling pathways. Once BMP-2 binds to the BMPRs located in lipid rafts, caveolae, and clathrin coated pits (CCPs), constitutively active BMPRII phosphorylates BMPRIa. This leads to downstream activation of the Smad pathway or the non-Smad pathways. In non-Smad signaling, the extracellular signal-related kinase (ERK), phosphatidylinositol 3-kinase (PI3K), and the transforming growth factor-β-activated kinase 1/binding protein 1 (TAB1/TAK1) pathways are activated. All of these pathways, except for NF-kB, lead to an increased differentiation of MSCs and osteoprogenitors into osteoblasts.

Text mining of the figure suggests these Mus musculus genes: gs, Gs, Smad4, Crp
